A compound

[Properties]
Formula: C10H16
Exact mass: 136.1252
Mol weight: 136.23

[Reactions]
Neryl diphosphate <=> this compound + Diphosphate (R09687, EC 4.2.3.51)

This compound is beta-Phellandrene.
KEGG compound C19818

[Cross-references]
CAS: 555-10-2
PubChem: 135626285
KNApSAcK: C00010872
